MNXR145018: Aldehyde dehydrogenase D Glucuronolactone NADH

Reaction: NADH (MNXM10) + D-glucarate (MNXM1107695) = D Glucurone (MNXM730576) + NAD(+) (MNXM8) + 2 H2O (WATER)
Not balanced or not checked.
Compounds:
- NADH (MNXM10; chebi:57945), C21H27N7O14P2, charge -2, SMILES NC(=O)C1=CN([C@@H]2O[C@H](COP(=O)([O-])OP(=O)([O-])OC[C@H]3O[C@@H](N4C=NC5=C4N=CN=C5N)[C@H](O)[C@@H]3O)[C@@H](O)[C@H]2O)C=CC1
- D-glucarate (MNXM1107695; chebi:30612), C6H8O8, charge -2, SMILES O=C([O-])[C@@H](O)[C@@H](O)[C@H](O)[C@@H](O)C(=O)[O-]
- D Glucurone (MNXM730576; biggM:glcurn)
- NAD(+) (MNXM8; chebi:57540), C21H26N7O14P2, charge -1, SMILES NC(=O)C1=CC=C[N+]([C@@H]2O[C@H](COP(=O)([O-])OP(=O)([O-])OC[C@H]3O[C@@H](N4C=NC5=C4N=CN=C5N)[C@H](O)[C@@H]3O)[C@@H](O)[C@H]2O)=C1
- H2O (WATER; mnx:WATER), H2O, charge 0, SMILES [H]O[H]
EC numbers: 1.2.1.3 (aldehyde dehydrogenase (NAD(+)))

The same reaction in each source database:
- BiGG ALDD32 (Aldehyde dehydrogenase D Glucuronolactone NADH): D-Glucarate + 3 H+ + Nicotinamide adenine dinucleotide - reduced = 2 H2O H2O + Nicotinamide adenine dinucleotide + D Glucurone C6H8O6
